A KEGG ortholog group

[Pathways]
  ATP-dependent chromatin remodeling (map03082)
  Thermogenesis (map04714)
  Hepatocellular carcinoma (map05225)

[Diseases]
  Hepatocellular carcinoma (H00048)
  Autosomal dominant intellectual developmental disorder (H00773)
  Coffin-Siris syndrome (H01403)

[Functional classification]
  KEGG Orthology (KO) > Brite Hierarchies > Protein families: genetic information processing > Transcription factors
  KEGG Orthology (KO) > Brite Hierarchies > Protein families: genetic information processing > Transcription machinery
  KEGG Orthology (KO) > Brite Hierarchies > Protein families: genetic information processing > Chromosome and associated proteins
  Transcription factors > Eukaryotic type > Helix-turn-helix > ARID
  Transcription machinery > Eukaryotic type > RNA polymerase II system > Coactivators > BAF/PBAF complex
  Chromosome and associated proteins > Eukaryotic type > Chromatin remodeling factors > BAF complex

This ortholog is AT-rich interactive domain-containing protein 1.
KEGG ortholog K11653
Symbol: ARID1

[Genes in model organisms]
  Homo sapiens (human): ARID1B, ARID1A
  Mus musculus (house mouse): Arid1b, Arid1a
  Drosophila melanogaster (fruit fly): osa
  Caenorhabditis elegans (nematode): let-526
  Rattus norvegicus (rat): Arid1b, Arid1a
  Danio rerio (zebrafish): arid1aa, arid1ab, arid1b

[References]
  Wang X et al. Two related ARID family proteins are alternative subunits of human SWI/SNF complexes. Biochem J 383:319-25 (2004) doi:10.1042/BJ20040524
  Kitagawa H et al. The chromatin-remodeling complex WINAC targets a nuclear receptor to promoters and is impaired in Williams syndrome. Cell 113:905-17 (2003) doi:10.1016/S0092-8674(03)00436-7
  Nie Z et al. A specificity and targeting subunit of a human SWI/SNF family-related chromatin-remodeling complex. Mol Cell Biol 20:8879-88 (2000) doi:10.1128/MCB.20.23.8879-8888.2000
